3,5-dihydroxy-1,4-naphthoquinol (cpd31927) in ModelSEED biochemistry

formula C10H8O4, charge 0, mass 192.171; SMILES Oc1cc(O)c2cccc(O)c2c1O; InChIKey JNLWKNHLUVQHPV-UHFFFAOYSA-N

Synonyms: naphthalene-1,2,4,8-tetrol; naphthalene-1,3,4,5-tetrol

MetaCyc CPD-19246; ChEBI 133723

Formed in:
- 2 H2O + 2 Juglone => 2 3,5-dihydroxy-1,4-naphthoquinol (rxn44987)
- H2O + Juglone => 3,5-dihydroxy-1,4-naphthoquinol (rxn53010)
Consumed in:
- NAD + 3,5-dihydroxy-1,4-naphthoquinol <=> NADH + 2 H+ + 3,5-Dihydroxy-1,4-naphthoquinone (rxn45965, EC 1.1.1.M32)
- O2 + 2 3,5-dihydroxy-1,4-naphthoquinol <=> 2 H2O + 2 H+ + 2 3,5-Dihydroxy-1,4-naphthoquinone (rxn47342)
- H2O + O2 + 3,5-dihydroxy-1,4-naphthoquinol => Pyruvate + 2 H+ + 2,3-Dihydroxybenzoate (rxn48538)